# Paromamine
KEGG compound C01743
Also called: Neomycin D

## Properties
  Formula: C12H25N3O7
  Exact mass: 323.1693
  Mol weight: 323.34

## Reactions
  2'-N-Acetylparomamine + H2O <=> Paromamine + Acetate (R08895, EC 3.5.1.112)
  Paromamine + Oxygen <=> 6'-Dehydro-6'-oxoparomamine + Hydrogen peroxide (R08896, EC 1.1.3.43)
  UDP-kanosamine + Paromamine <=> UDP + Kanamycin C (R10426, EC 2.4.1.301)
  Paromamine + S-Adenosyl-L-methionine + Reduced acceptor <=> 4'-Oxolividamine + L-Methionine + 5'-Deoxyadenosine + Acceptor + H2O (R11274)
  5-Phospho-alpha-D-ribose 1-diphosphate + Paromamine <=> Diphosphate + 5''-Phosphoribosylparomamine (R11280, EC 2.4.2.-)
  UDP-D-xylose + Paromamine <=> UDP + Gentamicin A2 (R11289, EC 2.4.2.-)

## Pathways
  Neomycin, kanamycin and gentamicin biosynthesis (map00524)
  Biosynthesis of secondary metabolites (map01110)

## Cross-references
  CAS: 534-47-4
  PubChem: 4877
  PDB-CCD: D5E[PDBj]
  NIKKAJI: J92.781C
